Relations of Homo sapiens DOCK7 in Comparative Toxicogenomics Database, through Pathway Commons
Pathway Commons computed the links between genes from records about chemicals. Many just mean that two genes share a chemical or a treatment in the cited papers.

DOCK7 has its expression controlled by FGF2 [PMID 37664457]; INS [PMID 28628672]; NOG [PMID 27188386].
DOCK7 has its state changed by AQP7 [PMID 11972053, 32406909]; AQP9 [PMID 11972053, 19341753, 32406909]; AS3MT [PMID 28537708, 32406909]; CTSL [PMID 23968587, 32406909]; GSTO1 [PMID 16930657, 32406909]; OGA; PNP [PMID 12928150, 19248796, 32406909]; SLCO1B1 [PMID 16479312, 32406909].
DOCK7 is affected by (-)-epigallocatechin 3-gallate [PMID 22079256]; 17beta-estradiol [PMID 22574217]; 2,2',4,4',5,5'-hexachlorobiphenyl [PMID 23146750]; 2,2',4,4'-Tetrabromodiphenyl ether [PMID 23146750]; 2,3,7,8-tetrachlorodibenzodioxine [PMID 19684285, 33387578, 34747641]; 3,3',4,4',5-pentachlorobiphenyl [PMID 23146750]; 3-isobutyl-1-methyl-7H-xanthine [PMID 28628672]; CGP 52608 [PMID 28238834]; FR900359 [PMID 37730182]; aflatoxin B1 [PMID 27153756]; aflatoxin M1 [PMID 30928695]; all-trans-retinoic acid [PMID 33167477]; aristolochic acid A [PMID 33212167]; arsenite(3-) [PMID 32406909]; benzo[a]pyrene [PMID 20064835]; bisphenol A [PMID 31601247]; bisphenol F [PMID 28628672]; butanal [PMID 26079696]; caffeine [PMID 35688186]; dexamethasone [PMID 28628672]; diethylstilbestrol [PMID 36621641]; dorsomorphin [PMID 27188386]; entinostat [PMID 26272509, 27188386]; enzyme inhibitor [PMID 23301498]; gallic acid [PMID 34408198].
DOCK7 is affected by hexadecanoic acid [PMID 28073184]; indometacin [PMID 28628672]; ivermectin [PMID 32959892]; mercury dibromide [PMID 26272509, 27188386]; methylmercury chloride [PMID 28001369]; p-chloromercuribenzoic acid [PMID 26272509, 27188386]; paracetamol [PMID 21420995, 33387578]; perfluorooctanoic acid [PMID 23146750]; phenylmercury acetate [PMID 26272509, 27188386]; potassium chromate [PMID 22079256]; ribonucleotide; silicon dioxide [PMID 23806026]; valproic acid [PMID 23179753, 25979313, 26272509, 27188386, 28001369, 29154799].
DOCK7 is in a complex with G3BP1; RORA.